Organism: multiple species (generic pathway)

Steps (the source gives no order; links and order are inferred where one step's product is used by another):

Step 1. State transition
Equation: TLR [cytosol] + PAMP -> Complex (TLR/PAMP) [cytosol]
Where:
  TLR: family of Homo sapiens TLR2, TLR3, TLR10, TLR6, TLR4, TLR9, TLR8, TLR7; Anopheles gambiae 1270495, 1280328; Bos taurus TLR2, TLR4; Caenorhabditis elegans tol-1; Drosophila melanogaster Toll-6, 18w, Tl, Toll-7; Gallus gallus TLR2-1, TLR2-2; Macaca mulatta TLR4, TLR8, TLR7, TLR6, TLR3, TLR10, TLR9, TLR2; Mus musculus Tlr7, Tlr4, Tlr9, Tlr1, Tlr6; Pan troglodytes TLR3, TLR9, TLR10, TLR4, TLR2, TLR7, TLR8; Rattus norvegicus Tlr7, Tlr4; Strongylocentrotus purpuratus GeneID_373263
  Complex (TLR/PAMP) = complex of PAMP, 2 TLR
  TLR (as a complex) = complex of TLR
Followed by: step 2

Step 2. State transition
Equation: MyD88 -> 2 MyD88 {active}
Takes place in: cytosol
Catalysed by: Complex (TLR/PAMP)
Where:
  MyD88: family of Homo sapiens MYD88; Macaca mulatta MYD88; Mus musculus Myd88; Rattus norvegicus Myd88; Xenopus tropicalis myd88
  MyD88 {active} (as a complex) = complex of MyD88 {active}
Followed by: step 4

Step 3. Heterodimer association
Equation: TIRAP + MyD88 -> Complex (TIRAP/MyD88) {active}
Takes place in: cytosol
Catalysed by: Complex (MD-2/CD14/ TLR4) | Complex (PG, LP/TLR1,2,6)
Where:
  TIRAP: family of Homo sapiens TIRAP; Mus musculus Tirap; Rattus norvegicus Tirap
  Complex (TIRAP/MyD88) {active} = complex of TIRAP, MyD88
  Complex (MD-2/CD14/ TLR4) = complex of 2 TLR4, MD-2, LPS, CD14
  TLR4 (as a complex) = complex of TLR4
  TLR4: family of Homo sapiens TLR4; Bos taurus TLR4; Macaca mulatta TLR4; Mus musculus Tlr4; Pan troglodytes TLR4; Rattus norvegicus Tlr4
  MD-2: family of Homo sapiens LY96; Macaca mulatta LY96; Mus musculus Ly96; Pan troglodytes LY96
  CD14: family of Homo sapiens CD14; Bos taurus CD14; Macaca mulatta CD14; Mus musculus Cd14; Pan troglodytes CD14; Rattus norvegicus Cd14
  Complex (PG, LP/TLR1,2,6) = complex of 2 TLR1,2,6, PG, LP
  TLR1,2,6 (as a complex) = complex of TLR1,2,6
  TLR1,2,6: family of Homo sapiens TLR2, TLR6; Bos taurus TLR2; Gallus gallus TLR2-1, TLR2-2; Macaca mulatta TLR6, TLR2; Mus musculus Tlr1, Tlr2, Tlr6; Pan troglodytes TLR2
Followed by: step 4

Step 4. State transition
Equation: IRAK4 -> IRAK4 {active}
Takes place in: cytosol
Catalysed by: MyD88 {active} | Complex (TIRAP/MyD88) {active}
Where:
  IRAK4: family of Homo sapiens IRAK4; Canis lupus familiaris IRAK4; Macaca mulatta IRAK4; Mus musculus Irak4; Pan troglodytes IRAK4; Rattus norvegicus Irak4
Followed by: step 5, step 22, step 23

Step 5. Heterodimer association
Equation: IRAK4 {active} + IRAK1 -> Complex (IRAK4/IRAK1)
Takes place in: cytosol
Where:
  IRAK1: family of Homo sapiens IRAK1; Macaca mulatta IRAK1; Mus musculus Irak1; Pan troglodytes IRAK1; Rattus norvegicus Irak1
  Complex (IRAK4/IRAK1) = complex of IRAK4 {active}, IRAK1
Followed by: step 6

Step 6. Dissociation
Equation: Complex (IRAK4/IRAK1) + ATP -> IRAK4 {active} + IRAK1 {active} + ADP
Takes place in: cytosol
Followed by: step 21, step 5, step 7, step 22, step 23, step 10, step 14

Step 7. State transition
Equation: TRAF6 + ATP -> TRAF6 + ADP
Takes place in: cytosol
Catalysed by: IRAK1 {active}
Where:
  TRAF6: family of Homo sapiens TRAF6; Macaca mulatta TRAF6; Pan troglodytes TRAF6
Followed by: step 8

Step 8. State transition
Equation: Ubiquitin + TRAF6 -> TRAF6 {active}
Takes place in: cytosol
Catalysed by: Complex (Ubc13/Uev1A)
Where:
  Complex (Ubc13/Uev1A) = complex of Ubc13, Uev1A
  Ubc13: family of Homo sapiens UBE2NL, UBE2N; Bos taurus UBE2N; Danio rerio ube2na, ube2nb; Monodelphis domestica UBE2N; Mus musculus Ube2n; Nematostella vectensis NEMVEDRAFT_v1g137658; Pan troglodytes UBE2NL, UBE2N; Rattus norvegicus Ube2n
  Uev1A: family of Homo sapiens UBE2V1; Caenorhabditis briggsae A0AAE9J0L0; Caenorhabditis elegans uev-1; Drosophila melanogaster Uev1A; Mus musculus Ube2v1; Pan troglodytes UBE2V1, H2RE03
Followed by: step 16, step 9

Step 9. Unknown transition
Equation: TRAF6 {active} -> TRAF6
Takes place in: cytosol
Regulated by: A20
Where:
  A20: family of Homo sapiens TNFAIP3; Canis lupus familiaris TNFAIP3; Macaca mulatta TNFAIP3; Mus musculus Tnfaip3; Pan troglodytes TNFAIP3
Followed by: step 7

Step 10. State transition
Equation: ATP + TAK1 -> ADP + TAK1 {active}
Takes place in: cytosol
Catalysed by: IRAK1 {active}
Where:
  TAK1: family of Homo sapiens MAP3K7; Bos taurus MAP3K7; Canis lupus familiaris MAP3K7; Drosophila melanogaster Tak1; Gallus gallus MAP3K7; Macaca mulatta MAP3K7; Monodelphis domestica MAP3K7; Mus musculus Map3k7; Pan troglodytes MAP3K7; Rattus norvegicus Map3k7
Followed by: step 11, step 20, step 15, step 35, step 13

Step 11. State transition
Equation: ATP + MKK3 -> ADP + MKK3 {active}
Takes place in: cytosol
Catalysed by: TAK1 {active}
Where:
  MKK3: family of Homo sapiens MAP2K3; Mus musculus Map2k3; Ornithorhynchus anatinus MAP2K3; Rattus norvegicus Map2k3
Followed by: step 18, step 12

Step 12. State transition
Equation: p38 + ATP -> ADP + p38 {active}
Takes place in: cytosol
Catalysed by: MKK3 {active}
Where:
  p38: family of Homo sapiens MAPK14; Bos taurus MAPK14; Canis lupus familiaris MAPK14; Danio rerio mapk14a, mapk14b; Macaca mulatta MAPK14; Monodelphis domestica MAPK14; Mus musculus Mapk14; Pan troglodytes MAPK14; Rattus norvegicus Mapk14
Followed by: step 19

Step 13. State transition
Equation: ATP + MKK6 -> ADP + MKK6 {active}
Takes place in: cytosol
Catalysed by: TAK1 {active}
Followed by: step 18

Step 14. State transition
Equation: TAB2 + ATP -> TAB2 + ADP
Takes place in: cytosol
Catalysed by: IRAK1 {active}
Followed by: step 15

Step 15. Heterodimer association
Equation: TAB1 + TAB2 + TAK1 {active} -> Complex (TAK1/TAB2/ TAB1)
Takes place in: cytosol
Where:
  TAB1: family of Homo sapiens TAB1; Canis lupus familiaris TAB1; Macaca mulatta TAB1; Mus musculus Tab1; Pan troglodytes TAB1; Rattus norvegicus Tab1
  Complex (TAK1/TAB2/ TAB1) = complex of TAK1 {active}, TAB1, TAB2
Followed by: step 16

Step 16. Heterodimer association
Equation: TRAF6 {active} + Complex (TAK1/TAB2/ TAB1) + ECSIT + MEKK1 {active} -> Complex (TAK1/TRAF6/ TAB2/TAB1/ MEKK1/ECSIT)
Takes place in: cytosol
Where:
  ECSIT: any of ECSIT
  MEKK1: family of Bos taurus MAP3K1; Macaca mulatta MAP3K1; Mus musculus Map3k1; Pan troglodytes MAP3K1; Rattus norvegicus Map3k1
  Complex (TAK1/TRAF6/ TAB2/TAB1/ MEKK1/ECSIT) = complex of TRAF6 {active}, TAK1 {active}, ECSIT, TAB1, MEKK1 {active}, TAB2
Followed by: step 17, step 20, step 35

Step 17. State transition
Equation: MKK4 + ATP -> MKK4 {active} + ADP
Takes place in: cytosol
Catalysed by: Complex (TAK1/TRAF6/ TAB2/TAB1/ MEKK1/ECSIT)
Where:
  MKK4: family of Danio rerio map2k4a
Followed by: step 18

Step 18. State transition
Equation: JNK + ATP -> ADP + JNK {active}
Takes place in: cytosol
Catalysed by: MKK4 {active} | MKK6 {active} | MKK3 {active}
Where:
  JNK: family of Homo sapiens MAPK8, MAPK9; Canis lupus familiaris MAPK9; Danio rerio mapk8b; Drosophila melanogaster bsk; Gallus gallus MAPK8, MAPK10, MAPK9; Macaca mulatta MAPK8; Monodelphis domestica MAPK9; Mus musculus Mapk9; Ornithorhynchus anatinus MAPK9; Pan troglodytes MAPK9, MAPK8; Rattus norvegicus Mapk9
Followed by: step 19

Step 19. State transition
Equation: AP1 + ATP -> ADP + AP1 {active}
Takes place in: cytosol
Catalysed by: JNK {active} | p38 {active}
Where:
  AP1: family of Homo sapiens JUN; Bos taurus JUN; Mus musculus Jun; Rattus norvegicus Jun
Followed by: step 37

Step 20. State transition
Equation: ATP + IKKalpha -> ADP + IKKalpha {active}
Takes place in: cytosol
Catalysed by: TAK1 {active} | Complex (TAK1/TRAF6/ TAB2/TAB1/ MEKK1/ECSIT)
Where:
  IKKalpha: family of Homo sapiens CHUK; Bos taurus CHUK; Canis lupus familiaris CHUK; Macaca mulatta CHUK; Mus musculus Chuk; Pan troglodytes CHUK; Rattus norvegicus Chuk
Followed by: step 36

Step 21. Unknown transition
Equation: IRAK1 {active} -> IRAK1
Takes place in: cytosol
Regulated by: IRAKM
Where:
  IRAKM: family of Homo sapiens IRAK3; Pan troglodytes IRAK3

Step 22. State transition
Equation: ATP + Tollip -> ADP + Tollip
Takes place in: cytosol
Catalysed by: IRAK4 {active}
Where:
  Tollip: family of Homo sapiens TOLLIP; Bos taurus TOLLIP; Gallus gallus TOLLIP; Macaca mulatta TOLLIP; Mus musculus Tollip; Rattus norvegicus Tollip

Step 23. Unknown transition
Equation: IRAK4 {active} -> IRAK4
Takes place in: cytosol
Regulated by: IRAKM

Step 24. State transition
Equation: ATP + TPL2 -> TPL2 {active} + ADP
Takes place in: cytosol
Catalysed by: ?
Where:
  TPL2: family of Homo sapiens MAP3K8; Bos taurus MAP3K8; Canis lupus familiaris MAP3K8; Mus musculus Map3k8; Ornithorhynchus anatinus MAP3K8; Pan troglodytes MAP3K8; Rattus norvegicus Map3k8
Followed by: step 25, step 27

Step 25. State transition
Equation: MKK1 + ATP -> ADP + MKK1 {active}
Takes place in: cytosol
Catalysed by: TPL2 {active}
Where:
  MKK1: family of Homo sapiens MAP2K1; Bos taurus MAP2K1; Macaca mulatta MAP2K1; Monodelphis domestica MAP2K1; Mus musculus Map2k1; Pan troglodytes MAP2K1; Rattus norvegicus Map2k1
Followed by: step 26

Step 26. State transition
Equation: ATP + ERK1 -> ADP + ERK1 {active}
Takes place in: cytosol
Catalysed by: MKK1 {active}
Where:
  ERK1: family of Homo sapiens MAPK3; Bos taurus MAPK3; Candida albicans SC5314 CEK1; Danio rerio mapk3; Monodelphis domestica MAPK3; Mus musculus Mapk3; Pan troglodytes MAPK3; Rattus norvegicus Mapk3
Followed by: step 29

Step 27. State transition
Equation: MKK2 + ATP -> ADP + MKK2 {active}
Takes place in: cytosol
Catalysed by: TPL2 {active}
Where:
  MKK2: family of Homo sapiens MAP2K2; Canis lupus familiaris MAP2K2; Gallus gallus MAP2K2; Mus musculus Map2k2; Pan troglodytes MAP2K2; Rattus norvegicus Map2k2
Followed by: step 28

Step 28. State transition
Equation: ATP + ERK2 -> ERK2 {active} + ADP
Takes place in: cytosol
Catalysed by: MKK2 {active}
Where:
  ERK2: family of Danio rerio mapk1
Followed by: step 29

Step 29. State transition
Equation: Elk1 + ATP -> ADP + Elk1 {active}
Takes place in: cytosol
Catalysed by: ERK2 {active} | ERK1 {active}
Where:
  Elk1: family of Homo sapiens ELK1; Mus musculus Elk1; Rattus norvegicus Elk1
Followed by: step 37

Step 30. State transition
Equation: TRIF -> 2 TRIF {active}
Takes place in: cytosol
Catalysed by: Complex (Poly I:C/TLR3) | Complex (PAMP/TLR2,4,7)
Where:
  TRIF: family of Homo sapiens TICAM1, TICAM2; Macaca mulatta TICAM1; Mus musculus Ticam2; Pan troglodytes TICAM1, TICAM2
  TRIF {active} (as a complex) = complex of TRIF {active}
  Complex (Poly I:C/TLR3) = complex of 2 TLR3, Poly I:C
  TLR3 (as a complex) = complex of TLR3
  TLR3: family of Homo sapiens TLR3; Macaca mulatta TLR3; Pan troglodytes TLR3
  Complex (PAMP/TLR2,4,7) = complex of 2 TLR2,4,7, PAMP
  TLR2,4,7 (as a complex) = complex of TLR2,4,7
  TLR2,4,7: family of Homo sapiens TLR4, TLR2, TLR7; Bos taurus TLR2, TLR4; Gallus gallus TLR2-1, TLR2-2; Macaca mulatta TLR4, TLR2, TLR7; Mus musculus Tlr7, Tlr4; Pan troglodytes TLR2, TLR7, TLR4; Rattus norvegicus Tlr7, Tlr4
Followed by: step 31

Step 31. Unknown transition
Equation: IKKepsilon -> IKKepsilon {active}
Takes place in: cytosol
Regulated by: TRIF {active}
Where:
  IKKepsilon: family of Homo sapiens IKBKE; Macaca mulatta IKBKE
Followed by: step 32

Step 32. Heterodimer association
Equation: IKKepsilon {active} + TANK + TBK1 -> Complex (IKKepsilon/TBK1/ TANK) {active}
Takes place in: cytosol
Where:
  TANK: family of Homo sapiens TANK; Macaca mulatta TANK; Mus musculus Tank; Rattus norvegicus Tank
  TBK1: family of Homo sapiens TBK1; Bos taurus TBK1; Canis lupus familiaris TBK1; Macaca mulatta TBK1; Mus musculus Tbk1; Ornithorhynchus anatinus TBK1; Pan troglodytes TBK1; Rattus norvegicus Tbk1
  Complex (IKKepsilon/TBK1/ TANK) {active} = complex of IKKepsilon, TANK, TBK1
Followed by: step 36, step 33

Step 33. State transition
Equation: IRF3 + ATP -> IRF3 {active} + ADP
Takes place in: cytosol
Catalysed by: Complex (IKKepsilon/TBK1/ TANK) {active}
Where:
  IRF3: family of Homo sapiens IRF3; Gallus gallus IRF3; Macaca mulatta IRF3; Mus musculus Irf3
Followed by: step 37

Step 34. Heterodimer association
Equation: IKKgamma + IKKalpha -> IKKbeta
Takes place in: cytosol
Where:
  IKKbeta: family of Homo sapiens IKBKB; Bos taurus IKBKB; Canis lupus familiaris IKBKB; Macaca mulatta IKBKB; Mus musculus Ikbkb; Pan troglodytes IKBKB; Rattus norvegicus Ikbkb
Followed by: step 35

Step 35. State transition
Equation: IKKbeta + ATP -> IKKbeta {active} + ADP
Takes place in: cytosol
Catalysed by: Complex (TAK1/TRAF6/ TAB2/TAB1/ MEKK1/ECSIT) | TAK1 {active}
Followed by: step 36

Step 36. State transition
Equation: Complex (IkappaB/NF-kappaB) + ATP -> NF-kappaB + ADP + IkappaB
Takes place in: cytosol
Catalysed by: Complex (IKKepsilon/TBK1/ TANK) {active} | IKKalpha {active} | IKKbeta {active}
Where:
  Complex (IkappaB/NF-kappaB) = complex of NF-kappaB, IkappaB
  IkappaB: family of Homo sapiens NFKBIA, NFKBIE; Canis lupus familiaris NFKBIA; Gallus gallus NFKBIA; Macaca mulatta NFKBIA; Mus musculus Nfkbia; Pan troglodytes NFKBIE, NFKBIA; Rattus norvegicus Nfkbia
Followed by: step 37

Step 37. Transcription
Product: RNA
Template: Genes
Takes place in: nucleus
Activators (+): Elk1 {active} [cytosol] | NF-kappaB [cytosol] | IRF3 {active} [cytosol] | AP1 {active} [cytosol]

Participating genes (44): CD14, CHUK, ECSIT, ELK1, IKBKB, IKBKE, IRAK1, IRAK3, IRAK4, IRF3, JUN, LY96, MAP2K1, MAP2K2, MAP2K3, MAP3K7, MAP3K8, MAPK14, MAPK3, MAPK8, MAPK9, MYD88, NFKBIA, NFKBIE, TAB1, TANK, TBK1, TICAM1, TICAM2, TIRAP, TLR10, TLR2, TLR3, TLR4, TLR6, TLR7, TLR8, TLR9, TNFAIP3, TOLLIP, TRAF6, UBE2N, UBE2NL, UBE2V1

Name of the pathway: Toll receptor signaling pathway
PANTHER Pathway P00054

Toll-like Receptor Pathway Signaling.